Straboviridae ribonuclease H
KEGG ortholog K18950
Symbol: rnh
EC: 3.1.26.4

## Functional classification
* KEGG Orthology (KO) > Brite Hierarchies > Viral protein families > Viral proteins
* Enzymes > 3. Hydrolases > 3.1  Acting on ester bonds > 3.1.26  Endoribonucleases producing 5'-phosphomonoesters > 3.1.26.4  ribonuclease H
* Viral proteins > dsDNA viruses (phages) > Escherichia phage

## Cross-references
* GO: 0004523

## References
* Bhagwat M and Nossal NG. Bacteriophage T4 RNase H removes both RNA primers and adjacent DNA from the 5' end of lagging strand fragments. J Biol Chem 276:28516-24 (2001) PMID:11376000
